DEGs involved in the Ca2+ signaling pathway and ABA signaling pathway were upregulated in the CmMLO17-silenced line R20 after infection with A. alternata
CmMLO17 and its partner CmKIC potentially support Alternaria alternata growth in Chrysanthemum morifolium. Jingjing Xin, et al. Hortic Res. 2021;8:101. PMC8087703, F3

a Venn diagram analysis of DEGs in chrysanthemum leaves. b DEGs involved in the Ca2+signaling pathway. c DEGs involved in the ABA signaling pathway. Expression values are presented as log2 (R20/WT fold change in induced expression). Blocks with colors indicate decreased (green) or increased (red) values. Each column represents the expression values at 0, 1, 6, 12, 24, and 36 hpi from left to right. Each row represents a DEG, with its gene ID shown
